MNXR161339: Phospholipid: diacylglycerol acyltransferase (16:1(9Z)/20:5(5Z,8Z,11Z,14Z,17Z)/18:1(9Z))

Reaction: 1,2-Diacyl-sn-glycerol(16:1(9Z)/20:5(5Z,8Z,11Z,14Z,17Z)) + Phosphatidylethanolamine(14:0/18:1(9Z)) = Triacylglycerol (16:1(9Z)/20:5(5Z,8Z,11Z,14Z,17Z)/18:1(9Z)) + 1-tetradecanoyl-sn-glycero-3-phosphoethanolamine
Not balanced or not checked.
Compounds:
- 1,2-Diacyl-sn-glycerol(16:1(9Z)/20:5(5Z,8Z,11Z,14Z,17Z)) (MNXM1091529; biggM:12dgr1619Z205n3)
- Phosphatidylethanolamine(14:0/18:1(9Z)) (MNXM1093838; biggM:pe1401819Z)
- Triacylglycerol (16:1(9Z)/20:5(5Z,8Z,11Z,14Z,17Z)/18:1(9Z)) (MNXM1094206; biggM:tag1619Z205n31819Z)
- 1-tetradecanoyl-sn-glycero-3-phosphoethanolamine (MNXM1369092; chebi:84299), C19H40NO7P, charge 0, SMILES CCCCCCCCCCCCCC(=O)OC[C@@H](O)COP(=O)([O-])OCC[NH3+]

The same reaction in each source database:
- BiGG PLDAGAT_HDE_EPA_OLE_PE_9_c (Phospholipid: diacylglycerol acyltransferase (16:1(9Z)/20:5(5Z,8Z,11Z,14Z,17Z)/18:1(9Z))): 1-Acyl-sn-glycero-3-phosphoethanolamine (n-C14:0) + Triacylglycerol (16:1(9Z)/20:5(5Z,8Z,11Z,14Z,17Z)/18:1(9Z)) = 1,2-Diacyl-sn-glycerol(16:1(9Z)/20:5(5Z,8Z,11Z,14Z,17Z)) + Phosphatidylethanolamine(14:0/18:1(9Z))
